Automatic matches of the figure's words to Homo sapiens gene names (unchecked): SUFU, SPOP, USP7
Automatic matches of the figure's words to Mus musculus gene names (unchecked): Sufu, Spop, Usp7, ci, cir

Caption: Proteostatic regulation of Ci/Gli proteinsAll Ci/Gli proteins, except mammalian Gli1, have an N-terminal repressor (R), a central zinc-figure (ZnF) and a C-terminal activator (A) domain. PKA/Gsk3/Ck1 phosphorylate a series of Serines/Threonines (asterisks) and promote ubiquitination of Ci/Gli proteins by Slimb/pTrCP and proteolytic processing of Ci/Gli proteins into repressors (CiR/GliR). SUMOylation, protein phosphatases (PP) and deubiquitinating enzymes (Usp8) inhibit Ci/Gli processing. A processing determinant domain (PDD) in Gli3 is required for efficient processing. Hib/Spop catalyzes the complete degradation of Ci/Gli proteins, and Sufu protects Ci/Gli proteins from this degradation. Sufu and Spop bind both the N- and C-termini of the Ci/Gli proteins.
Paper: Proteostasis in the Hedgehog signaling pathway. Aimin Liu. Semin Cell Dev Biol. ;93:153-163. PMC6703955, F4
Pathway figure: Proteostatic regulation of Ci/Gli proteinsAll Ci/Gli proteins, except mammalian Gli1, have an N-terminal repressor (R), a central zinc-figure (ZnF) and a C-terminal activator (A) domain
